A KEGG ortholog group

Reactions catalysed:
- 2-Pyrone-4,6-dicarboxylate + H2O <=> (1E)-4-Oxobut-1-ene-1,2,4-tricarboxylate (R04277)

Pathways:
- Benzoate degradation (map00362)
- Aminobenzoate degradation (map00627)
- Metabolic pathways (map01100)
- Microbial metabolism in diverse environments (map01120)

Functional classification:
- Enzymes > 3. Hydrolases > 3.1  Acting on ester bonds > 3.1.1  Carboxylic-ester hydrolases > 3.1.1.57  this ortholog

Name of this ortholog: 2-pyrone-4,6-dicarboxylate lactonase
KEGG ortholog K10221
Symbol: ligI
EC: 3.1.1.57

Cross-references:
- GO: 0047554

References:
- Hara H et al. Characterization of the 4-carboxy-4-hydroxy-2-oxoadipate aldolase gene and operon structure of the protocatechuate 4,5-cleavage pathway genes in Sphingomonas paucimobilis SYK-6. J Bacteriol 185:41-50 (2003) doi:10.1128/JB.185.1.41-50.2003
